# SEMA4A-PlexinD1 complex

Organism: Homo sapiens

## Subunits
Plexin-D1 (PLXND1, UniProt Q9Y4D7). Cell surface receptor for SEMA4A and for class 3 semaphorins, such as SEMA3A, SEMA3C and SEMA3E. Plays an important role in cell-cell signaling, and in regulating the migration of a wide spectrum of cell types. Regulates the migration of thymocytes in the medulla. Regulates endothelial cell migration. Plays an important role in ensuring the specificity of synapse formation. Required for normal development of the heart and vasculature (By similarity). Mediates anti-angiogenic signaling in response to SEMA3E.
Semaphorin-4A (SEMA4A, UniProt Q9H3S1). Cell surface receptor for PLXNB1, PLXNB2, PLXNB3 and PLXND1 that plays an important role in cell-cell signaling. Plays a role in priming antigen-specific T-cells, promotes differentiation of Th1 T-helper cells, and thereby contributes to adaptive immunity. Promotes phosphorylation of TIMD2. Inhibits angiogenesis. Promotes axon growth cone collapse. Inhibits axonal extension by providing local signals to specify territories inaccessible for growing axons (By similarity).